baicalein 7-O-glucuronosyltransferase
Rhea reaction RHEA:28318

Enzyme classification: EC 2.4.1.253, baicalein 7-O-glucuronosyltransferase
Equation: scutellarein + UDP-alpha-D-glucuronate = scutellarin + UDP
Left side:
- scutellarein [scutellarein(1−)]: CHEBI:78328; formula C15H9O6, charge -1; SMILES O=c1cc(-c2ccc(O)cc2)oc2cc([O-])c(O)c(O)c12
- UDP-alpha-D-glucuronate [UDP-α-D-glucuronate(3−)]: CHEBI:58052; formula C15H19N2O18P2, charge -3; SMILES O=C([O-])[C@H]1O[C@H](OP(=O)([O-])OP(=O)([O-])OC[C@H]2O[C@@H](n3ccc(=O)[nH]c3=O)[C@H](O)[C@@H]2O)[C@H](O)[C@@H](O)[C@@H]1O
Right side:
- scutellarin [scutellarin(1−)]: CHEBI:61284; formula C21H17O12, charge -1; SMILES O=C([O-])[C@H]1O[C@@H](Oc2cc3oc(-c4ccc(O)cc4)cc(=O)c3c(O)c2O)[C@H](O)[C@@H](O)[C@@H]1O
- UDP [UDP(3−)]: CHEBI:58223; formula C9H11N2O12P2, charge -3; SMILES O=c1ccn([C@@H]2O[C@H](COP(=O)([O-])OP(=O)([O-])[O-])[C@@H](O)[C@H]2O)c(=O)[nH]1
Reaction SMILES (left to right): O=C1C=C(C2=CC=C(O)C=C2)OC2=C1C(O)=C(O)C([O-])=C2.O=C1C=CN([C@@H]2O[C@H](COP(=O)([O-])OP(=O)([O-])O[C@H]3O[C@H](C(=O)[O-])[C@@H](O)[C@H](O)[C@H]3O)[C@@H](O)[C@H]2O)C(=O)N1>>O=C1C=C(C2=CC=C(O)C=C2)OC2=C1C(O)=C(O)C(O[C@@H]1O[C@H](C(=O)[O-])[C@@H](O)[C@H](O)[C@H]1O)=C2.O=C1C=CN([C@@H]2O[C@H](COP(=O)([O-])OP(=O)([O-])[O-])[C@@H](O)[C@H]2O)C(=O)N1
Status: approved, chemically balanced.
Gene Ontology function: GO:0102467 scutellarein 7-O-glucuronosyltransferase activity
Cross-references: MetaCyc RXN-14058

Literature: PMID:10724177
